A KEGG ortholog group

## Pathways
  Quorum sensing (map02024)

The ortholog described above: mutacin VI
KEGG ortholog K20324
Symbol: nlmD

## References
  Xie Z et al. Identification of a novel bacteriocin regulatory system in Streptococcus mutans. Mol Microbiol 78:1431-47 (2010) PMID:21143316
